# DBX1 (developing brain homeobox 1)

Organism: Homo sapiens
Source: CollecTRI2
Regulator class: DNA-binding transcription factor
Content: signed links from curated resources and from text mining of abstracts (ExTRI2); counts in brackets are statements of an increase or a decrease

Activated targets (3):
- ROBO3 (roundabout guidance receptor 3): ExTRI2 (2 up, 0 down); PMID 24553291, 20680010
- SST (somatostatin): ExTRI2 (2 up, 0 down); PMID 21048147, 27497222
- TACR1 (tachykinin receptor 1): ExTRI2; PMID 21048147

Repressed targets (2):
- NKX6-2 (NK6 homeobox 2): ExTRI2; PMID 17994542
- JUN (Jun proto-oncogene, AP-1 transcription factor subunit): ExTRI2; PMID 37081114

Targets with no sign in the literature, given a positive sign by the database's default rules (2):
- GNRH1 (gonadotropin releasing hormone 1): ExTRI2; PMID 37125418
- TCF7L2 (transcription factor 7 like 2): ExTRI2; PMID 37081114
